Organism: Streptococcus thermophilus (strain ATCC BAA-250 / LMG 18311)

Sub-pathway: UDP from UMP (UMPK route)
Step 1 of 1: Uridylate kinase, gene pyrH (stu0438), UniProt Q5M5N0, EC 2.7.4.22
  UMP + ATP = UDP + ADP [RHEA:24400]
  Regulation: Allosterically activated by GTP. Inhibited by UTP.
  Location: Cytoplasm
  Function: Catalyzes the reversible phosphorylation of UMP to UDP.
  Evidence for the pathway: by sequence model

Sub-pathway: CTP from UDP
Step 2 of 2: CTP synthase, gene pyrG (stu0134), UniProt Q5M6C0, EC 6.3.4.2
  UTP + L-glutamine + ATP + H2O = CTP + L-glutamate + ADP + phosphate + 2 H(+) [RHEA:26426]
  L-glutamine + H2O = L-glutamate + NH4(+) [RHEA:15889]
  UTP + NH4(+) + ATP = CTP + ADP + phosphate + 2 H(+) [RHEA:16597]
  Regulation: Allosterically activated by GTP, when glutamine is the substrate; GTP has no effect on the reaction when ammonia is the substrate. The allosteric effector GTP functions by stabilizing the protein conformation that binds the tetrahedral intermediate(s) formed during glutamine hydrolysis. Inhibited by the product CTP, via allosteric rather than competitive inhibition.
  Evidence for the pathway: by sequence model

Pathway: CTP biosynthesis via de novo pathway (pyrimidine metabolism) in Streptococcus thermophilus (strain ATCC BAA-250 / LMG 18311).
